Trihomomethionine (cpd17411) in ModelSEED biochemistry

formula C8H17NO2S, charge 0; SMILES CSCCCCC[C@H]([NH3+])C(=O)[O-]; InChIKey UKDJCWUSWYBRDM-ZETCQYMHSA-N

Synonyms: (2S)-2-azaniumyl-7-(methylsulfanyl)heptanoate; 2-Amino-7-(methylsulfanyl)heptanoic acid; L-trihomomethionine

KEGG C17221; MetaCyc CPDQT-404; ChEBI 134633

Formed in:
- L-Amino acid + 2-Oxo-7-methylthioheptanoic acid <=> 2-Oxo acid + Trihomomethionine (rxn14175, EC 2.6.1.-)
- 2-Oxo-7-methylthioheptanoic acid + Amino-Acids-20 <=> Trihomomethionine + 2-Oxo-carboxylates (rxn27070, EC 2.6.1.-)
Consumed in:
- 2 NADPH + 2 O2 + 2 H+ + Trihomomethionine => 3 H2O + 2 NADP + CO2 + 6-Methylthiohexanaldoxime (rxn14285, EC 1.14.13.-)
- NADPH + O2 + Trihomomethionine => H2O + NADP + N-hydroxytrihomomethionine (rxn23322, EC 1.14.13.-)
- O2 + Trihomomethionine + Reduced flavin <=> H2O + 2 H+ + Flavin + N-hydroxytrihomomethionine (rxn43748)
- 2 O2 + Trihomomethionine + 2 Reduced flavin <=> 3 H2O + CO2 + 2 H+ + 2 Flavin + 6-Methylthiohexanaldoxime (rxn43769)
- O2 + Trihomomethionine + reduced [NADPH--hemoprotein reductase] <=> H2O + 2 H+ + N-hydroxytrihomomethionine + oxidized [NADPH--hemoprotein reductase] (rxn49700)
- 2 O2 + Trihomomethionine + 2 reduced [NADPH--hemoprotein reductase] <=> 3 H2O + CO2 + 2 H+ + 6-Methylthiohexanaldoxime + 2 oxidized [NADPH--hemoprotein reductase] (rxn50091)